Pathway figure: Control of the PI3K and RAS signaling pathways by phosphatase signaling
Paper: THE IMPACT OF PHOSPHATASES ON PROLIFERATIVE AND SURVIVAL SIGNALING IN CANCER. Goutham Narla, et al. Cell Mol Life Sci. 2018 Aug;75(15):2695-2718. PMC6023766, Fig. 2
Possible Homo sapiens genes, matched automatically to the figure's text: GRB2, PDK1, PDK2, PTEN

Caption: Control of the PI3K and RAS signaling pathways by phosphatase signaling. Phosphatases that target components of one or both pathways are shown in violet. Arrows denote activating whereas bar-headed lines denote inhibitory effects. For simplicity, the intervening steps between stimulation of the various receptor types and PI3K/RAS pathway activation are not depicted. See text for further details. GPCR, G protein-coupled receptor; RTK, receptor tyrosine kinase.
